osr2 (ZFIN:ZDB-GENE-050417-183)
Organism: Danio rerio
Type: Gene Ontology causal activity model

Annotated activities:
- osr2 acts causally upstream of or within pectoral fin development [mutant phenotype: PMID 22129829]
- osr2 acts causally upstream of or within pronephros development [direct assay: PMID 17011543]
- osr2 acts causally upstream of or within kidney development [mutant phenotype: PMID 17011543]